Caption: Biosynthetic pathways of the long chain polyunsaturated fatty acids (LC-PUFA) in marine microalgae (except for the polyketide synthase-dependent pathway that is purported to occur in thraustochytrids and coccolithophores). LC-PUFA are painted blue. The desaturases and elongases catalyzing a given step are given in red and orange, respectively. FAS, fatty acid synthase. Unlike mammals, microalgae seldom accumulate high levels of arachidonic acid (AA), as the n-3/∆17 desaturase present in the endoplasmic reticulum of these cells converts it to eicosapentaenoic acid (EPA) [,,,].
Paper: Alternative Sources of n-3 Long-Chain Polyunsaturated Fatty Acids in Marine Microalgae. Dulce Alves Martins, et al. Mar Drugs. 2013 Jul;11(7):2259-2281. PMC3736422, F2
Pathway figure: Biosynthetic pathways of the long chain polyunsaturated fatty acids (LC-PUFA) in marine microalgae (except for the polyketide synthase-dependent pathway that is purported to occur in thraustochytrids and coccolithophores)
